Pathway figure: Uncovering the ‘sphinx’ of sphingosine 1‐phosphate signalling: from cellular events to organ morphogenesis
Paper: Uncovering the ‘sphinx’ of sphingosine 1‐phosphate signalling: from cellular events to organ morphogenesis. Mengqiao Cui, et al. Biol Rev Camb Philos Soc. 2022 Feb;97(1):251-272. PMC9292677, F4
Possible Homo sapiens genes, matched automatically to the figure's text: S1PR2, LRP5, GSK3B, S1PR1, CTNNB1, SPNS2, SPHK1, NFATC1, S1PR3, MT-CO2
Possible Mus musculus genes, matched automatically to the figure's text: S1pr2, Lrp5, Gsk3b, Ctnnb1, Spns2, Sphk1, Nfatc1, S1pr3, mt-Co2

Caption: Sphingosine 1‐phosphate (S1P) signalling in bone morphogenesis. (A) Bone morphogenesis involves a highly dynamic regulation of bone resorption and formation by osteoclasts (OCs) and osteoblasts (OBs). Extracellular S1P secreted from osteoclast precursor cells promotes circulation of OCs between blood and bone through S1P receptor 1 (S1PR1)‐directed OCs migrating away from bone and S1PR2‐mediated OCs migrating towards bone. (B) Osteoclastogenesis is inhibited by both extracellular S1P signalling [through S1PR2/wingless‐related integration site (Wnt)/lipoprotein receptor‐related protein 5 (Lrp5) and S1PR2/glycogen synthase kinase 3β (GSK3β)/β‐catenin‐induced osteoprotegrin upregulation] and intracellular S1P signalling [through negative regulation of the p38/FBJ osteosarcoma oncogene (c‐Fos)/nuclear factor of activated T cells 1 (NFATc1) pathway]. Extracellular S1P secreted from OCs [negatively regulated by calcitonin (CT) and calcitonin receptor (CTR)] promotes the migration and survival of OBs by cyclooxygenase‐2 (COX2) and prostaglandin E2 (PGE2)‐induced receptor activator of NF‐κB ligand (RANKL) upregulation through modulating activities of p38 and extracellular signal‐regulated kinase (ERK) in OBs. RANKL secreted from OBs binds with RANK in OCs and activates SPHK1, which, together with S1P lyase (S1PL), in turn regulates S1P metabolism. In addition, S1PR1‐ and S1PR2‐mediated S1P signalling stimulates osteoblastogenesis by regulating osterix/peroxisome proliferator‐activated receptor γ (PPARγ) and cathepsin K, respectively. MEK, mitogen‐activated protein kinase kinase; SPNS2, S1P transporter spinster homolog.
